SynGO synapse annotation of Kcnj3
Organism: Mus musculus
Type: Gene Ontology causal activity model
Rationale: p.1371: (a) (b)(c) (d)Fig. 6 GABAB receptors co-localize with GIRK subunits in parallel fibre terminals. Electron micrographs show co-localization of GABAB1 and GIRK3 (a and b), as well as co-localization of GIRK1 or GIRK2 with GIRK3 (c and d), in the same parallel fibre terminal, as revealed using double-labelling pre-embedding methods. (a and b) The peroxidase reaction product (HRP) indicating GIRK3 immunoreactivity filled parallel fibre terminals (pf), whereas immunoparticles (GABAB1 immunoreactivity) were mainly located along the extrasynaptic plasma membrane, and occasionally in the pre-synaptic membrane specialization of parallel fibre terminals (pf) establishing excitatory synapses on PC spines (s) (arrows). (c and d). Experimental description: p.1364: Ageand sex-matched wild-type (WT) mice were obtained from Charles River Laboratories (Barcelona, Spain) and they were housed on a 12 h light/dark cycle, with food and water avai

Annotated activities:
1. activity of Kcnj3 [PMID 19558451]
   occurs in: presynaptic membrane (part of parallel fiber to Purkinje cell synapse) [PMID 19558451]

Gene products: Kcnj3